Pathway figure: Wnt canonical and non-canonical pathways
Paper: Targeting the Wnt signaling pathways in pulmonary arterial hypertension. Vinicio de Jesus Perez, et al. Drug Discov Today. ;19(8):1270-1276. PMC4689294, Figure 1
Possible Homo sapiens genes, matched automatically to the figure's text: LRP6, LRP5, ROR2, APC, DAAM1, GSK3B, RHOA

Caption: The Wnt canonical and non-canonical pathways. (a) The Wnt/β-catenin(bC) pathway. In the normal steady state, bC is targeted for degradation by a cytoplasmic APC/Axin/GSK-3β protein complex. Once bound to this complex, bC is targeted by coordinated phosphorylation by CK1/APC/Axin/GSK-3β-complex leading to its ubiquitination and proteasomal degradation. However, when the Wnt ligand binds to Frizzled/LRP5/6 co-receptors, subsequently triggers activation of Dvl followed by releasing bC from an inhibitory APC/Axin/GSK-3β-complex. bC translocates into the nucleus and activates genes involved in cell proliferation, survival and differentiation. (b). The Wnt/PCP pathway. When the Wnt ligand binds to Wnt/PCP receptor complex, Dvl is responsible for initiating the signaling cascade that culminates in the activation of the small GTPases Rac, Rho and cdc42. Once activated, these proteins trigger cytoskeletal rearrangements which regulate cell motility and polarity.
